Kinetic measurements of one enzymatic reaction
Argemone platyceras: (RS)-norcoclaurine 6-O-methyltransferase (EC 2.1.1.128). Source: Partial Purification and Properties of S-Adenosylmethionine: (R), (S)-Norlaudanosoline-6-O-Methyltransferase from Argemone platyceras Cell Cultures (PMID 17405035).
  - forward direction; tissue cell culture; pH 7.5, 35 °C; Km((R,S)-4'-O-Methylnorlaudanosoline) 0.0011 M, concentration(S-Adenosyl-L-methionine) 0.0001 M

Reaction: S-Adenosyl-L-methionine + (R,S)-4'-O-Methylnorlaudanosoline <-> S-Adenosyl-L-homocysteine + Norprotosinomenine (SABIO-RK)